Reaction: N-Succinyl-L-methionine <-> N-Succinyl-D-methionine (SABIO-RK)
MetaNetX Reaction: MNXR133991

Bacillus cereus: Acting on amino acids and derivatives (EC 5.1.1), BC_0371 (Q81IL5). Source: Prediction and assignment of function for a divergent N-succinyl amino acid racemase (PMID 17603539).
  - N-Succinyl-L-methionine => N-Succinyl-D-methionine; cofactor Mg2+; recombinant; pH 8, 25 °C; kcat/Km(N-Succinyl-L-methionine) 500 M^-1 s^-1, Km(N-Succinyl-L-methionine) 0.003 M, kcat 1.5 s^-1, concentration(Mg2+) 0.01 M
Geobacillus kaustophilus: Acting on amino acids and derivatives (EC 5.1.1), menC (Q5L1G9). Source: Evolution of enzymatic activities in the enolase superfamily: N-succinylamino acid racemase and a new pathway for the irreversible conversion of D- to L-amino acids (PMID 16584181).
  - N-Succinyl-L-methionine => N-Succinyl-D-methionine; recombinant; pH 7.9, 25 °C; kcat/Km(N-Succinyl-L-methionine) 1.4e+04 ± 1000 M^-1 s^-1, kcat 53 ± 1 s^-1, Km(N-Succinyl-L-methionine) 0.0036 ± 0.0004 M